Organism: Homo sapiens
Type: enzyme
EC: 5.4.2.11, 5.4.2.4
General function: Involved in catalytic activity
Specific function: Interconversion of 3- and 2-phosphoglycerate with 2,3-bisphosphoglycerate as the primer of the reaction. Can also catalyze the reaction of EC 5.4.2.4 (synthase) and EC 3.1.3.13 (phosphatase), but with a reduced activity.
Domains: PGAM (PF00300)

Reactions:
2-Phospho-D-glyceric acid = 3-Phosphoglyceric acid (experimental data; R01518)
Glyceric acid 1,3-biphosphate = 2,3-Diphosphoglyceric acid (experimental data)

Pathways:
Fanconi-bickel syndrome (SMP00572); Fructose-1,6-diphosphatase deficiency (SMP00562); Glycine, serine and threonine metabolism (map00260); Glycogen Storage Disease Type 1A (GSD1A) or Von Gierke Disease (SMP00374); Glycogenosis, Type IA. Von gierke disease (SMP00581); Glycogenosis, Type IB (SMP00573); Glycogenosis, Type IC (SMP00574); Glycogenosis, Type VII. Tarui disease (SMP00531); Glycolysis / Gluconeogenesis (map00010); Glycolysis / Gluconeogenesis (map00010); Glycolysis / Gluconeogenesis (map00010); Phosphoenolpyruvate carboxykinase deficiency 1 (PEPCK1) (SMP00560); Triosephosphate isomerase (SMP00563); Warburg Effect (SMP00654)

Associated metabolites:
2-Phosphoglyceric acid; 2,3-Diphosphoglyceric acid; 2-Phospho-D-glyceric acid; 3-Phosphoglyceric acid; Glyceric acid 1,3-biphosphate; Water; Phosphate

Gene Ontology:
Biological process: striated muscle contraction; response to mercury ion; glycolysis; small molecule metabolic process; gluconeogenesis; spermatogenesis
Cellular component: nucleus; cytosol
Function: catalytic activity; intramolecular transferase activity, phosphotransferases; intramolecular transferase activity; isomerase activity
Molecular function: bisphosphoglycerate 2-phosphatase activity; cofactor binding; bisphosphoglycerate mutase activity; phosphoglycerate mutase activity; 2,3-bisphosphoglycerate-dependent phosphoglycerate mutase activity
Process: metabolic process; small molecule metabolic process; alcohol metabolic process; monosaccharide metabolic process; hexose metabolic process; glucose metabolic process; glucose catabolic process; glycolysis

References:
PMID 15489334, PMID 2145198, PMID 2549058, PMID 2822696, PMID 17370265, PMID 8447317, PMID 10545043

Protein: Phosphoglycerate mutase 2 (gene PGAM2, UniProt P15259, HMDBP00267, locus 7p13-p12); also called BPG-dependent PGAM 2, Muscle-specific phosphoglycerate mutase, PGAM-M, Phosphoglycerate mutase isozyme M